Pathway figure: Interconnectivity of signaling pathways emanating from TLRs and TACI
Paper: Immunoglobulin Responses at the Mucosal Interface. Andrea Cerutti, et al. Annu Rev Immunol. ;29:273-293. PMC3064559, F3
Text mining of the figure suggests these Homo sapiens genes: MYD88, IRAK1, IRAK4, TRAF6, AICDA, TRAF2, TRAF5

Caption: Interconnectivity of signaling pathways emanating from TLRs and TACI. DCs activate B cells by releasing BAFF, APRIL, and cytokines upon sensing microbial TLR ligands. Engagement of TACI by BAFF and/or APRIL triggers association of the adaptor MyD88 to a TACI highly conserved (THC) domain that activates NF-κB via IRAK-1, IRAK-4, TAK-1, and IKK-mediated degradation of IκB. Additional NF-κB activation involves binding of TRAF2, TRAF5, and TRAF6 to a TRAF-binding site (TBS) in the cytoplasmic domain of TACI and calcium modulator and cyclophilin ligand (CAML), a transmembrane TACI-interacting protein. NF-κB initiates class switch recombination (CSR) by binding to κB motifs on AICDA and CH gene promoters. Engagement of TLRs by microbial ligands enhances CSR through a TIR-dependent pathway that shares MyD88 with the TIR-independent pathway emanating from TACI. Further CSR-inducing signals are provided by cytokines via signal transducer and activator of transcription (STAT) proteins that bind to γinterferon-activated site (GAS) motifs on AICDA and CH gene promoters. (Additional abbreviations used in figure: APRIL, a proliferation-inducing ligand; BAFF, B cell–activating factor; DC, dendritic cell; IKK, IκB kinase; IRAK, IL-1 receptor–associated kinase; TACI, transmembrane activator and calcium modulator and cyclophylin ligand interactor; TAK, TGF-β-activated kinase; TIR, Toll-interleukin-1 receptor; TLR, Toll-like receptor.)
